MNXR118655: reaction in the MetaNetX namespace

Reaction: a [cysteine desulfurase]-S-sulfanyl-[disordered-form scaffold protein] complex (MNXM147929) = an S-sulfanyl-[cysteine desulfurase]-[disordered-form scaffold protein] complex (MNXM148070)
Not balanced or not checked.
EC numbers: 2.8.1

The same reaction in each source database:
- MetaCyc RXN-14384: an S-sulfanyl-[cysteine desulfurase]-[disordered-form scaffold protein] complex => a [cysteine desulfurase]-S-sulfanyl-[disordered-form scaffold protein] complex
